Pathway: methylglyoxal degradation
Organism: Mus musculus (Mouse)

Class: Secondary metabolite metabolism

Sub-pathway: (R)-lactate from methylglyoxal
Step 1 of 2: Lactoylglutathione lyase, gene Glo1, UniProt Q9CPU0, EC 4.4.1.5
  methylglyoxal + glutathione => (R)-S-lactoylglutathione [RHEA:19069] PMID:18695250
  Cofactors: Zn(2+)
  Regulation: Subject to competitive inhibition by methyl-gerfelin.
Step 2 of 2: Hydroxyacylglutathione hydrolase, mitochondrial, gene Hagh, UniProt Q99KB8, EC 3.1.2.6
  an S-(2-hydroxyacyl)glutathione + H2O => a 2-hydroxy carboxylate + glutathione + H(+) [RHEA:21864]
  (R)-S-lactoylglutathione + H2O => (R)-lactate + glutathione + H(+) [RHEA:25245]
  Cofactors: Zn(2+)
  Location: [Isoform 1]: Mitochondrion matrix. [Isoform 2]: Cytoplasm
  Function: Thiolesterase that catalyzes the hydrolysis of S-D-lactoyl-glutathione to form glutathione and D-lactic acid.
